Candidate Homo sapiens genes, from OCR of the figure and alias matching: CDC42, TPK1

Caption: Signal transduction pathways that regulate C. albicans morphogenesis. C. albicans regulates filamentation by three main signaling pathways, which include the HOG MAPK pathway, the Cek1-mediated MAPK pathway, and the Ras1-cAMP pathway. Gene deletion mutants of each component of these MAP kinase pathways were examined for their ability to form filamentous microcolonies in RPMI 1640 at 37°C and 5% CO2.
Paper: Sho1p Connects Glycolysis to Ras1-cAMP Signaling and Is Required for Microcolony Formation in Candida albicans. Rohitashw Kumar, et al. mSphere. 2020 Jul-Aug;5(4):e00366-20. PMC7343979, F1
Pathway figure: Signal transduction pathways that regulate C
